# CHAT+SLC18A3
Organism: Homo sapiens

Receptors in cell-cell communication lists:
- CHRM1 (Muscarinic acetylcholine receptor M1): listed by OmniPath ligrecextra; PMID 25176177, 33674322
- CHRM2 (Muscarinic acetylcholine receptor M2): listed by OmniPath ligrecextra; PMID 25176177, 33674322
- CHRM3 (Muscarinic acetylcholine receptor M3): listed by OmniPath ligrecextra; PMID 25176177, 33674322
- CHRM4 (Muscarinic acetylcholine receptor M4): listed by OmniPath ligrecextra; PMID 25176177, 33674322
- CHRM5 (Muscarinic acetylcholine receptor M5): listed by OmniPath ligrecextra; PMID 25176177, 33674322
- CHRNA1+CHRNB1+CHRND+CHRNE: listed by OmniPath ligrecextra; PMID 33674322
- CHRNA1+CHRNB1+CHRND+CHRNG: listed by OmniPath ligrecextra; PMID 33674322
- CHRNA3+CHRNB4: listed by OmniPath ligrecextra; PMID 33674322
- CHRNA4+CHRNB2: listed by OmniPath ligrecextra; PMID 33674322
- CHRNA7 (Neuronal acetylcholine receptor subunit alpha-7): listed by OmniPath ligrecextra